Possible Homo sapiens genes, matched automatically to the figure's text: LDLR, HMGCR, MVK, ABCA1, ABCG1, FDFT1, SQLE, CH25H, RHO, NPC1

Caption: 1. Cholesterol is sourced from import of LDL through LDLR; 2. The cholesterol biosynthesis pathway and its branches: the mevalonate pathway, the isoprenylation pathway and the sterol pathway. Some important functions in immune cells are highlighted in purple; 3. Excess cholesterol can be transformed into cholesterol esters or exported through HDL; 4. Cholesterol homeostasis is maintained at the transcriptional level by the actions of SREBP-2 and LXR. Statins inhibit the activity of HMGCR. Abbreviations: 25HC, 25-hydroxycholesterol; ABCA1, ATP-binding cassette transporter 1; ABCG1, ATP-binding cassette subfamily G member 1; ACAT, acyl coenzyme A: cholesterol acyltransferase); Ch25h, cholesterol 25-hydroxylase; FDFT1, farnesyl diphosphate farnesyltransferase 1 or squalene synthase; GGTase, geranylgeranyl transferase; HMG-CoA, 3-hydroxy-3-methylglutaryl-coenzyme A; HMGCS, MHG-CoA synthase; HMGCR, MHG-CoA reductase; LDL, low density lipoproteins;LDLR, LDL receptor; LXR, liver X receptor; MVK, mevalonate kinase; MVL, mevalonate; MVL5P, mevalonate-5-phosphate; NPC1, Nieman-Pick C 1; SQLE, squalene epoxidase; SREBP-2, sensor response element binding protein 2.
Paper: Cholesterol metabolism: a new molecular switch to control inflammation. Diana Cardoso, et al. Clin Sci (Lond). 2021 Jun;135(11):1389-1408. PMC8187928, F1
Pathway figure: Cellular cholesterol metabolism
